Oxygen sensors, VEGF pathway regulators and stem cell master regulators regulate DNA damage response gene expression in human tissues
DNA Checkpoint and Repair Factors Are Nuclear Sensors for Intracellular Organelle Stresses—Inflammations and Cancers Can Have High Genomic Risks. Huihong Zeng, et al. Front Physiol. 2018;9:516. PMC5958474, F8

Oxygen sensors, VEGF pathway regulators and stem cell master regulators regulate DNA damage response gene expression in human tissues. (Tissues: adipose tissue, blood, bone marrow, brain, embryonic tissue, heart, kidney, liver, lung, lymph node, muscle, pancreas, skin, spleen, thymus, vascular). (A) Correlation between mRNA relative expression levels and specific genes that act as Oxygen Sensor, VEGF pathway genes and stem cell master regulators. (B) Eleven genes with p < 0.05 were categorized into two tiers based on r2value. PHD2, Prolyl hydroxylase domain-containing protein 2; HIF1B, Hypoxia-inducible factor-1 beta; HIF1/2A, Hypoxia-inducible factor 1/2-alpha; VEGFA/B/C, Vascular Endothelial Growth Factor A/B/C; FIGF, C-fos-induced growth factor; FLT1/4, Fms related tyrosine kinase ¼; KDR, Kinase insert domain receptor; MYC, MYC proto-oncogene; KIT, KIT proto-oncogene receptor tyrosine kinase; KLF4, Kruppel like factor 4; POU5F1, POU class 5 homeobox 1; SOX2, SRY-box 2.

Candidate Homo sapiens genes, from OCR of the figure and alias matching: HIF1A, VEGFA, VEGFB, VEGFC, PGF, FLT1, KDR, FLT4, CD34, KIT, SOX2, POU5F1, MYC, KLF4
